opuD
Bacillus subtilis 168, DBTBS 4.1

Genes
Genes Synonyms Direction Genome position Function COG ID
opuD ytfQ + 3076818..3078356 COG1292M

Operon evidence: Genome analysis; downstream genes are on the opposite strand
Reference: Lapidus A, et al. (1997), Genbank AF008220

Promoters

No Data

Terminator

Terminator sequence Absolute position Position from stop codon Free energy [kcal/mol] Downstream of
AAAAAGATCTTTCCGCGCCTGCGGAAAGATCTTTTTATTTGCGATA
     >>>>>>>>>>>    <<<<<<<<<<<
3078364..3078389
8..33
-20.5
opuD
